GJB1 (gap junction protein, beta 1, 32kDa)
Signalling relations curated in SPIKE. Organism: Homo sapiens.

- Upstream: SOX10 activates (+) GJB1 by transcription regulation [Bondurand 2001, PMID 11734543]
- Interacts with: GJB2 (IP) [PMID 16189514]; OCLN (IP) [PMID 16189514]